MNXR194569: reaction in the MetaNetX namespace

Reaction: hexanoyl-CoA (MNXM1103616) + tyramine (MNXM603) = N-hexanoyltyramine (MNXM1128518) + H(+) (MNXM1) + CoA (MNXM727276)
Mass and charge balanced.
Compounds:
- hexanoyl-CoA (MNXM1103616; chebi:62620), C27H42N7O17P3S, charge -4, SMILES CCCCCC(=O)SCCNC(=O)CCNC(=O)[C@H](O)C(C)(C)COP(=O)([O-])OP(=O)([O-])OC[C@H]1O[C@@H](N2C=NC3=C2N=CN=C3N)[C@H](O)[C@@H]1OP(=O)([O-])[O-]
- tyramine (MNXM603; chebi:327995), C8H12NO, charge 1, SMILES [NH3+]CCC1=CC=C(O)C=C1
- N-hexanoyltyramine (MNXM1128518; chebi:166901), C14H21NO2, charge 0, SMILES CCCCCC(=O)NCCC1=CC=C(O)C=C1
- H(+) (MNXM1; mnx:PROTON), H, charge 1, SMILES [H+]
- CoA (MNXM727276; chebi:57287), C21H32N7O16P3S, charge -4, SMILES CC(C)(COP(=O)([O-])OP(=O)([O-])OC[C@H]1O[C@@H](N2C=NC3=C2N=CN=C3N)[C@H](O)[C@@H]1OP(=O)([O-])[O-])[C@@H](O)C(=O)NCCC(=O)NCCS

The same reaction in each source database:
- Rhea 66160: tyramine + hexanoyl-CoA = N-hexanoyltyramine + CoA + H(+)
